Reaction: 13-deoxydaunorubicin (MNXM6642) = (13S)-13-dihydrodaunorubicin (MNXM738764)
Not balanced or not checked.
Compounds:
- 13-deoxydaunorubicin (MNXM6642; chebi:75297), C27H32NO9, charge 1, SMILES CC[C@]1(O)CC2=C(C(O)=C3C(=O)C4=C(OC)C=CC=C4C(=O)C3=C2O)[C@@H](O[C@H]2C[C@H]([NH3+])[C@H](O)[C@H](C)O2)C1
- (13S)-13-dihydrodaunorubicin (MNXM738764; chebi:31031), C27H31NO10, charge 0, SMILES COC1=C2C(=O)C3=C(O)C4=C(C[C@@](O)([C@H](C)O)C[C@@H]4O[C@H]4C[C@H](N)[C@H](O)[C@H](C)O4)C(O)=C3C(=O)C2=CC=C1

The same reaction in each source database:
- ModelSEED: Feudomycin A = 13-Dihydrodaunorubicin

Names: R06688

Source identifiers: ModelSEED rxn04520
MetaNetX MNXR134715
